thiosulfate disproportionation II (cytochrome)

Source: MetaCyc pathway diagram

Identifier: PWY-5352

Processes:
1. sulfite + 2 an oxidized cytochrome c3 + hydrogen sulfide => thiosulfate + H+ + 2 a reduced cytochrome c3
   catalysed by: thiosulfate reductase (cytochrome); thiosulfate reductase (cytochrome) (needs or is activated by Fe2+) (inhibited by iodoacetate, o-phenanthroline, 2,2'-dipyridyl, arsenite)
